stemphyloxin I (cpd38631) in ModelSEED biochemistry

formula C21H34O6, charge 0; SMILES CC[C@@H](CO)[C@@H]1[C@](C)(C(=O)/C=C\O)[C@H]2[C@H](C)C[C@@](C)(O)C[C@@H]2C(=O)[C@@]1(C)O; InChIKey YRECHDUAXCBBOZ-HOCCXODSSA-N

Synonyms: (2S,3R,4R,4aS,5R,7R,8aS)-2,7-dihydroxy-3-[(2R)-1-hydroxybutan-2-yl]-4-[(2Z)-3-hydroxyprop-2-enoyl]-2,4,5,7-tetramethyloctahydronaphthalen-1(2H)-one; deacyl-FR 225654

ChEBI 145070

Formed in:
- NADPH + O2 + H+ + betaenone C => H2O + NADP + stemphyloxin I (rxn55311)
Consumed in:
- stemphyloxin I <=> stemphyloxin II (rxn55312)